Text mining of the figure suggests these Homo sapiens genes: LCK, CSK, GRB2, TAM, LAT

Caption: Schematic of T-cell receptor (TCR) signaling. The main TCR signaling pathways incorporated into mechanistic computational models are shown here. Purple: Antigen discrimination: the TCR alpha/beta (α/β) chains bind to an antigen displayed on a major histocompatibility complex on a diseased cell; the CD3 chains are associated with the TCR. Blue: Intracellular receptor phosphorylation: various kinases, such as lymphocyte-specific protein tyrosine kinase (LCK), CSK, and ZAP-70, and phosphatases, such as SHP-1, SHP2, and CD45, influence the phosphorylation of state of the CD3 immunoreceptor tyrosine-based activation motifs (ITAMs) on the TCR. These molecules can either phosphorylate or dephosphorylate the TCR directly, influence the activity of a molecule that directly acts on the TCR, or bind to phosphorylated ITAMs to protect them from dephosphorylation. Gold: LAT signalosome: many different adaptor proteins and kinases bind together in the LAT signalosome to activate downstream signaling pathways. Teal: Mitogen-activated protein kinase (MAPK) pathway: the MAPK pathway acts as a positive feedback to prevent LCK association with the phosphatase SHP-1, as well as activate downstream transcription factors. Solid lines represent direct activity, dashed lines represent indirect activity, arrows represent phosphorylation events, and blunted lines represent dephosphorylation events. Red lines are inhibitory mechanisms, and teal lines are positive feedback mechanisms.
Paper: Understanding the Dynamics of T-Cell Activation in Health and Disease Through the Lens of Computational Modeling. Jennifer A. Rohrs, et al. JCO Clin Cancer Inform. 2019;3:CCI.18.00057. PMC6593125, FIG 1
Pathway figure: T-cell receptor (TCR) signaling
